Automatic matches of the figure's words to Homo sapiens gene names (unchecked): TOMM34, TOMM20, TOMM22, TOMM7, TOMM6, TOMM40, TOMM70, TOMM5

Caption: Biogenesis pathway of mitochondrial carrier proteins. Following translation, hydrophobic precursor carrier proteins are bound by the cytosolic chaperone complex comprised of a heat shock protein 90 (HSP90) dimer, heat shock protein 70 (HSP70), and TOMM34 and directed to the translocase of the outer mitochondrial membrane (TOM) complex. HSP90 binds to the TOMM70 receptor to facilitate transfer of the precursor to the TOM complex and subsequent translocation through the outer mitochondrial membrane (OMM) via TOMM40. Hexameric complexes of TIMM9/10A bind the precursor and facilitate transfer to the TIMM9/10A/10B hexamer docked at the translocase of the inner membrane 22 (TIM22) complex. The precursor is threaded through the lateral cavity of the TIMM22 subunit to facilitate transfer into the inner mitochondrial membrane (IMM) in a membrane potential‐dependent manner. A mature canonical SLC25 carrier protein with six transmembrane domains is depicted. The TIM22 complex also imports other mitochondrial carrier proteins including the mitochondrial pyruvate carriers (with three transmembrane domains) and the sideroflexins (with four or five transmembrane domains). Alongside carrier proteins, the TIMM family members TIMM17A/B, TIMM23, and TIMM22 are imported by the TIM22 complex. Arrows denote carrier precursor pathway. OMM, outer mitochondrial membrane, IMS, intermembrane space, IMM, inner mitochondrial membrane, ∆ψ, mitochondrial membrane potential
Paper: From the cytosol to the inner membrane: biogenesis of the mitochondrial carrier family. Catherine S. Palmer, et al. Protein Sci. 2026 Apr;35(4). PMC13140495, F1
Pathway figure: Biogenesis pathway of mitochondrial carrier proteins
